Zinc
Vertebrata, Comparative Toxicogenomics Database, MeSH D015032

Zinc binds to protein:
- TP53 (PMID 16909841)
